# EPT1, ethanolaminephosphotransferase 1 (CDP-ethanolamine-specific) (Macaca mulatta)

Lipid-related gene in the LIPID MAPS Proteome Database (LMP014065). Gene ID 698276.

Synonyms: SELI;
Alternate names: ethanolaminephosphotransferase 1; selenoprotein I;
Map Location: chromosome:13